MNXR122742: nonaprenyldihydroxybenzoate methyltransferase

Reaction: 3,4-dihydroxy-5-(all-trans-nonaprenyl)benzoate (MNXM10069) + S-adenosyl-L-methionine (MNXM1363767) = 4-hydroxy-3-methoxy-(5-all-trans-nonaprenyl)benzoate (MNXM10070) + S-adenosyl-L-homocysteine (MNXM1102167) + H(+) (MNXM1)
Mass and charge balanced.
Compounds:
- 3,4-dihydroxy-5-(all-trans-nonaprenyl)benzoate (MNXM10069; chebi:62789), C52H77O4, charge -1, SMILES CC(C)=CCC/C(C)=C/CC/C(C)=C/CC/C(C)=C/CC/C(C)=C/CC/C(C)=C/CC/C(C)=C/CC/C(C)=C/CC/C(C)=C/CC1=CC(C(=O)[O-])=CC(O)=C1O
- S-adenosyl-L-methionine (MNXM1363767; chebi:59789), C15H23N6O5S, charge 1, SMILES C[S+](CC[C@H]([NH3+])C(=O)[O-])C[C@H]1O[C@@H](N2C=NC3=C2N=CN=C3N)[C@H](O)[C@@H]1O
- 4-hydroxy-3-methoxy-(5-all-trans-nonaprenyl)benzoate (MNXM10070; chebi:62791), C53H79O4, charge -1, SMILES COC1=C(O)C(C/C=C(\C)CC/C=C(\C)CC/C=C(\C)CC/C=C(\C)CC/C=C(\C)CC/C=C(\C)CC/C=C(\C)CC/C=C(\C)CCC=C(C)C)=CC(C(=O)[O-])=C1
- S-adenosyl-L-homocysteine (MNXM1102167; chebi:57856), C14H20N6O5S, charge 0, SMILES NC1=NC=NC2=C1N=CN2[C@@H]1O[C@H](CSCC[C@H]([NH3+])C(=O)[O-])[C@@H](O)[C@H]1O
- H(+) (MNXM1; mnx:PROTON), H, charge 1, SMILES [H+]
EC numbers: 2.1.1.114 (polyprenyldihydroxybenzoate methyltransferase)

The same reaction in each source database:
- MetaCyc RXN-9281 (nonaprenyldihydroxybenzoate methyltransferase; 3-nonaprenyl-4,5-dihydroxybenzoate methyltransferase): S-adenosyl-L-methionine + 3,4-dihydroxy-5-all-trans-nonaprenylbenzoate => H+ + 3-methoxy-4-hydroxy-5-all-trans-nonaprenylbenzoate + S-adenosyl-L-homocysteine
- Rhea 44488: 3,4-dihydroxy-5-(all-trans-nonaprenyl)benzoate + S-adenosyl-L-methionine = 4-hydroxy-3-methoxy-(5-all-trans-nonaprenyl)benzoate + S-adenosyl-L-homocysteine + H(+)
- ModelSEED rxn22116 (3-nonaprenyl-4,5-dihydroxybenzoate methyltransferase; RXN-9281.c; nonaprenyldihydroxybenzoate methyltransferase): S-Adenosyl-L-methionine + 3,4-dihydroxy-5-all-trans-nonaprenylbenzoate = S-Adenosyl-homocysteine + H+ + 3-(3,7,11,15,19,23-nonamethyltetracosa-2,6,10,14,18,22-hexaenyl) -4-hydroxy-5-methoxy-benzoic acid
- ModelSEED rxn25477 (3-nonaprenyl-4,5-dihydroxybenzoate methyltransferase; RXN-9281.m; nonaprenyldihydroxybenzoate methyltransferase): S-Adenosyl-L-methionine + 3,4-dihydroxy-5-all-trans-nonaprenylbenzoate = S-Adenosyl-homocysteine + H+ + 3-(3,7,11,15,19,23-nonamethyltetracosa-2,6,10,14,18,22-hexaenyl) -4-hydroxy-5-methoxy-benzoic acid
